MNXR192994: reaction in the MetaNetX namespace

Reaction: UDP (MNXM1102128) + MMFT-5 (MNXM1132285) + H(+) (MNXM1) = MMFT-4 (MNXM1132284) + UDP-alpha-D-glucose (MNXM1364019)
Mass and charge balanced.
EC numbers: 2.4.1.M64

The same reaction in each source database:
- MetaCyc RXN-21256: UDP-alpha-D-glucose + MMFT-4 => MMFT-5 + UDP + H+
